Ccl22 (MGI:MGI:1306779)
GO-CAM causal activity model. Organism: Mus musculus.

Other statements:
- Ccl22 (located in extracellular region) [direct assay: PMID 23460747]